Compound: Ketosteroid
KEGG compound C06479

Reactions:
  Ketosteroid + NADPH + H+ + Oxygen <=> Steroid ester + NADP+ + H2O (R07192, EC 1.14.13.54)
  Ketosteroid + NADPH + H+ + Oxygen <=> Steroid lactone + NADP+ + H2O (R07193, EC 1.14.13.54)

Comment:
  Generic compound in reaction hierarchy

Cross-references:
  PubChem: 8711
